LPS lipid A biosynthesis in Shewanella sp. (strain W3-18-1)

Class: Bacterial outer membrane biogenesis

Member: Bifunctional protein GlmU, gene glmU (Sputw3181_4051), UniProt A1RQA8, EC 2.7.7.23, 2.3.1.157
  alpha-D-glucosamine 1-phosphate + acetyl-CoA = N-acetyl-alpha-D-glucosamine 1-phosphate + CoA + H(+) [RHEA:13725]
  N-acetyl-alpha-D-glucosamine 1-phosphate + UTP + H(+) = UDP-N-acetyl-alpha-D-glucosamine + diphosphate [RHEA:13509]
  Cofactors: Mg(2+)
  Location: Cytoplasm
  Function: Catalyzes the last two sequential reactions in the de novo biosynthetic pathway for UDP-N-acetylglucosamine (UDP-GlcNAc). The C-terminal domain catalyzes the transfer of acetyl group from acetyl coenzyme A to glucosamine-1-phosphate (GlcN-1-P) to produce N-acetylglucosamine-1-phosphate (GlcNAc-1-P), which is converted into UDP-GlcNAc by the transfer of uridine 5-monophosphate (from uridine 5-triphosphate), a reaction catalyzed by the N-terminal domain.
  Evidence for the pathway: by sequence model
Member: Lipid-A-disaccharide synthase, gene lpxB (Sputw3181_2742), UniProt A1RLL4, EC 2.4.1.182
  a lipid X + a UDP-2-N,3-O-bis[(3R)-3-hydroxyacyl]-alpha-D-glucosamine = a lipid A disaccharide + UDP + H(+) [RHEA:67828]
  Function: Condensation of UDP-2,3-diacylglucosamine and 2,3-diacylglucosamine-1-phosphate to form lipid A disaccharide, a precursor of lipid A, a phosphorylated glycolipid that anchors the lipopolysaccharide to the outer membrane of the cell.
  Evidence for the pathway: by sequence model
